Curated chemical-gene interactions, Comparative Toxicogenomics Database
Organism: Rattus norvegicus

The compound results in increased expression of mRNA:
- Il6, Nfe2l2, Tnf (PMID 29793499)
- Ptges, Ptgs2, Rela (PMID 29775722)
- Il1b (PMID 30102949)

The compound results in decreased expression of mRNA:
- Ache, Chat, Chrm1, Nfe2l2 (PMID 29775722)
- Chrna2, Nr4a2 (PMID 30978409)

The compound results in increased expression of protein:
- Ptges, Ptgs2, Rela, Tnf (PMID 29775722)
- Casp3 (PMID 30978409)
- Nfe2l2 (PMID 29793499)

The compound results in decreased expression of protein:
- Ache, Nr4a2 (PMID 30978409)
- Cat (PMID 29793499)
- Nfe2l2 (PMID 29775722)

The compound results in decreased activity of protein:
- Bche (PMID 30978409)
- Cat (PMID 29775722)

The compound results in increased activity of protein:
- Cyp1a1 (PMID 20009351)
- Nr1i2 (PMID 19249324)

The compound analog results in increased expression of protein:
- Sod1, Sod2 (PMID 22718203)

Interactions in context:
- the compound results in decreased expression of and results in decreased activity of ACHE protein (PMID 29775722)
- the compound inhibits the reaction [CGA protein results in increased expression of AREG mRNA] (PMID 21251947)
- the compound inhibits the reaction [CGA protein results in increased expression of CCNE1 mRNA] (PMID 21251947)
- the compound inhibits the reaction [CGA protein results in increased expression of CDKN1A mRNA] (PMID 21251947)
- the compound inhibits the reaction [CGA protein results in increased expression of CEBPB mRNA] (PMID 21251947)
- the compound analog inhibits the reaction [CGA protein results in increased abundance of Progesterone] (PMID 21871944)
- the compound analog inhibits the reaction [CGA protein results in increased secretion of Dinoprostone] (PMID 21871944)
- the compound analog inhibits the reaction [CGA results in increased expression of CYP11A1 mRNA] (PMID 21871944)
- the compound analog inhibits the reaction [CGA results in increased expression of DBI mRNA] (PMID 21871944)
- the compound analog inhibits the reaction [CGA results in increased expression of PTGS2 mRNA] (PMID 21871944)
- the compound analog inhibits the reaction [CGA results in increased expression of STAR mRNA] (PMID 21871944)
- the compound analog inhibits the reaction [CGA results in increased expression of TSPO mRNA] (PMID 21871944)
- the compound inhibits the reaction [CGA protein results in increased expression of CYP11A1 mRNA] (PMID 21251947)
- the compound inhibits the reaction [CGA protein results in increased expression of CYP19A1 mRNA] (PMID 21251947)
- the compound inhibits the reaction [CGA protein results in increased expression of EREG mRNA] (PMID 21251947)
- the compound inhibits the reaction [CGA protein results in increased expression of PGR mRNA] (PMID 21251947)
- the compound inhibits the reaction [CGA protein results in increased expression of PTGS2 mRNA] (PMID 21251947)
- the compound inhibits the reaction [CGA protein results in increased expression of RUNX1 mRNA] (PMID 21251947)
- the compound inhibits the reaction [CGA protein results in increased expression of STAR mRNA] (PMID 21251947)
- the compound inhibits the reaction [CGA protein results in increased expression of SULT1E1 mRNA] (PMID 21251947)
- the compound inhibits the reaction [CGA protein results in increased expression of TGFB1 mRNA] (PMID 21251947)
- the compound inhibits the reaction [CGA protein results in increased secretion of Dinoprostone] (PMID 21251947)
- the compound inhibits the reaction [Hydrocortisone results in increased expression of PCK1 mRNA] (PMID 26647222)
- the compound inhibits the reaction [Colforsin results in increased expression of PTGS2 mRNA] (PMID 21251947)
- the compound affects the reaction [SCN10A protein results in increased transport of Sodium] (PMID 16051293)
- 2-(2-amino-3-methoxyphenyl)-4H-1-benzopyran-4-one inhibits the reaction [the compound analog results in increased expression of SOD1 protein] (PMID 22718203)
- 4-(4-fluorophenyl)-2-(4-hydroxyphenyl)-5-(4-pyridyl)imidazole inhibits the reaction [the compound analog results in increased expression of SOD1 protein] (PMID 22718203)
- 2-(2-amino-3-methoxyphenyl)-4H-1-benzopyran-4-one inhibits the reaction [the compound analog results in increased expression of SOD2 protein] (PMID 22718203)
- 4-(4-fluorophenyl)-2-(4-hydroxyphenyl)-5-(4-pyridyl)imidazole inhibits the reaction [the compound analog results in increased expression of SOD2 protein] (PMID 22718203)

Effects on cell and tissue processes:
- [2,3,5,6-tetrafluoro-4-methylbenzyl (Z)-(1RS)-cis-3-(2-chloro-3,3,3-trifluoroprop-1-enyl)-2,2-dimethylcyclopropanecarboxylate co-treated with the compound co-treated with cypermethrin co-treated with decamethrin] affects adult behavior (PMID 30009846)
- the compound results in decreased adult locomotory behavior (PMID 30102949)
- the compound results in decreased ATP hydrolysis activity, in Frontal Lobe (PMID 29775722)
- the compound results in decreased ATP hydrolysis activity, in Corpus Striatum (PMID 29775722)
- the compound results in decreased glutathione biosynthetic process, in Frontal Lobe (PMID 29775722)
- the compound results in decreased glutathione biosynthetic process, in Corpus Striatum (PMID 29775722)
- the compound results in decreased glutathione biosynthetic process, in Hippocampus (PMID 30102949)
- the compound results in decreased glutathione peroxidase activity, in Corpus Striatum (PMID 29775722)
- the compound results in decreased glutathione peroxidase activity, in Frontal Lobe (PMID 29775722)
- the compound results in decreased glutathione peroxidase activity, in Hippocampus (PMID 30102949)
- the compound results in decreased grooming behavior (PMID 29775722)
- the compound results in increased lipid catabolic process, in Frontal Lobe (PMID 29775722)
- the compound results in increased lipid catabolic process, in Hippocampus (PMID 30102949)
- the compound results in increased lipid oxidation, in Microglia, Cells, Cultured (PMID 29793499)
- [the compound results in increased lipid oxidation] which results in increased abundance of Malondialdehyde, in Microglia, Cells, Cultured (PMID 29793499)
- the compound results in increased negative regulation of cell population proliferation, in Microglia, Cells, Cultured (PMID 29793499)
- the compound results in increased negative regulation of glutathione peroxidase activity, in Microglia, Cells, Cultured (PMID 29793499)
- the compound results in increased negative regulation of P-type sodium:potassium-exchanging transporter activity, in Hippocampus (PMID 30978409)
- the compound results in increased negative regulation of superoxide dismutase activity, in Microglia, Cells, Cultured (PMID 29793499)
- the compound results in increased nitric oxide biosynthetic process, in Corpus Striatum (PMID 29775722)
- the compound results in increased nitric oxide biosynthetic process, in Hippocampus (PMID 30102949)
- the compound inhibits the reaction [Triiodothyronine results in increased positive regulation of DNA-binding transcription factor activity], in Pituitary Gland, Cell Line, Tumor (PMID 28973306)
- the compound results in increased positive regulation of hydrogen peroxide biosynthetic process, in Microglia, Cells, Cultured (PMID 29793499)
- the compound results in increased positive regulation of nitric oxide biosynthetic process, in Microglia, Cells, Cultured (PMID 29793499)
- the compound results in increased positive regulation of reactive oxygen species biosynthetic process, in Microglia, Cells, Cultured (PMID 29793499)
- the compound results in increased prostaglandin biosynthetic process, in Hippocampus (PMID 30102949)
- [the compound results in increased prostaglandin biosynthetic process] which results in increased abundance of Dinoprostone, in Hippocampus (PMID 30102949)
- the compound results in increased prostaglandin production involved in inflammatory response, in Microglia, Cells, Cultured (PMID 29793499)
- [the compound results in increased prostaglandin production involved in inflammatory response] which results in increased secretion of Dinoprostone, in Microglia, Cells, Cultured (PMID 29793499)
- the compound results in increased protein oxidation, in Corpus Striatum (PMID 29775722)
- the compound results in increased protein oxidation, in Frontal Lobe (PMID 29775722)
- the compound results in increased protein oxidation, in Hippocampus (PMID 30102949)
- the compound results in increased reactive oxygen species biosynthetic process, in Corpus Striatum (PMID 29775722)
- the compound results in increased reactive oxygen species biosynthetic process, in Frontal Lobe (PMID 29775722)
- the compound results in decreased superoxide dismutase activity, in Frontal Lobe (PMID 29775722)
- the compound results in decreased superoxide dismutase activity, in Corpus Striatum (PMID 29775722)
- the compound results in decreased superoxide dismutase activity, in Hippocampus (PMID 30102949)
- [2,3,5,6-tetrafluoro-4-methylbenzyl (Z)-(1RS)-cis-3-(2-chloro-3,3,3-trifluoroprop-1-enyl)-2,2-dimethylcyclopropanecarboxylate co-treated with the compound co-treated with cypermethrin co-treated with decamethrin] affects temperature homeostasis, in Body Regions (PMID 30009846)
- the compound affects voltage-gated sodium channel activity, in Neurons (PMID 25521199)

Compound: bifenthrin (MeSH C099952)
